A KEGG ortholog group

## Reactions catalysed
- UDP-D-galactose + Lactosylceramide <=> UDP + iGb3-Cer (R11320)

## Pathways
- Glycosphingolipid biosynthesis - globo and isoglobo series (map00603)
- Metabolic pathways (map01100)

## Functional classification
- KEGG Orthology (KO) > Brite Hierarchies > Protein families: metabolism > Glycosyltransferases
- Enzymes > 2. Transferases > 2.4  Glycosyltransferases > 2.4.1  Hexosyltransferases > 2.4.1.87  N-acetyllactosaminide 3-alpha-galactosyltransferase
- Glycosyltransferases > Glycan extension > ABO blood group
- Glycosyltransferase reactions [br08203.html] > Galactosyltransferase reactions

This ortholog is alpha-1,3-galactosyltransferase 2.
KEGG ortholog K20736
Symbol: A3GALT2
EC: 2.4.1.87

## Genes in model organisms
- Homo sapiens (human): A3GALT2
- Mus musculus (house mouse): A3galt2
- Rattus norvegicus (rat): A3galt2

## Cross-references
- GO: 0001962
- CAZy: GT6

## References
- Keusch JJ et al. Expression cloning of a new member of the ABO blood group glycosyltransferases, iGb3 synthase, that directs the synthesis of isoglobo-glycosphingolipids. J Biol Chem 275:25308-14 (2000) doi:10.1074/jbc.M002629200
